MAP3K9 (mitogen-activated protein kinase kinase kinase 9)
Homo sapiens, PhosphoSitePlus regulatory sites

Protein type: EC 2.7.11.25; KINASE; Kinase, protein; Protein kinase, Ser/Thr (non-receptor); Protein kinase, TKL
UniProt: P80192

Modified sites with a known effect (1):
- T312 phosphorylation: TKMSAAGtYAWMAPE | domain Pkinase | function: activity, induced | PMID 15610029
